# squalene mutase (cyclizing)
KEGG reaction R07322

[Equation]
Squalene <=> Diploptene

[Compounds]
* Squalene (C00751, C30H50)
* Diploptene (C06310, C30H50)

[Substrate-product pairs]
* Squalene / Diploptene (RC01851)

[Pathways]
* Sesquiterpenoid and triterpenoid biosynthesis (map00909)

[Enzymes]
* squalene---hopene cyclase (EC 5.4.99.17)

[Orthologs]
* squalene-hopene/tetraprenyl-beta-curcumene cyclase (shc, K06045)

[Cross-references]
* RHEA: 17640
